Organism: Homo sapiens
Source: miRTarBase
Content: experimentally tested microRNA to target interactions; genes are those of the organism named

Weak evidence from CLASH, PMID 23622248 (3):
MYL6, PRRC2B, YWHAQ

Weak evidence from HITS-CLIP, PMID 19536157 (5):
PLA2G2C, TP53INP2, OPA3, DHODH, FSTL3

Weak evidence from HITS-CLIP, PMID 23313552 (3):
CLIC4 NASP USP37

Weak evidence from HITS-CLIP, PMID 23824327 (15):
- KCNK16 (potassium two pore domain channel subfamily K member 16)
- ORC4 (origin recognition complex subunit 4)
- POLR3G (RNA polymerase III subunit G)
- FZD2 (frizzled class receptor 2)
- TNS4 (tensin 4)
- MED28 (mediator complex subunit 28)
- JPH3 (junctophilin 3)
- SNX9 (sorting nexin 9)
- ZNF583 (zinc finger protein 583)
- KCNK10 (potassium two pore domain channel subfamily K member 10)
- RASGRP3 (RAS guanyl releasing protein 3)
- SLC1A2 (solute carrier family 1 member 2)
- ESR1 (estrogen receptor 1)
- RBM27 (RNA binding motif protein 27)
- CYP20A1 (cytochrome P450 family 20 subfamily A member 1)

Weak evidence from HITS-CLIP, PMID 27418678 (1):
- ABHD5 (abhydrolase domain containing 5, lysophosphatidic acid acyltransferase)

Weak evidence from HITS-CLIP, PMID 28735896 (1):
LGALS8

Weak evidence from PAR-CLIP, PMID 20371350 (5):
ITGB1, HNRNPA1L2, HNRNPA1, UQCC6, MRPL19

Weak evidence from PAR-CLIP, PMID 21572407 (2):
- ATXN1 (ataxin 1)
- GSK3B (glycogen synthase kinase 3 beta)

Weak evidence from PAR-CLIP, PMID 23446348 (4):
MTHFD2, DNAJA1, TNK2, TMEM151B

Weak evidence from PAR-CLIP, PMID 23592263 (10):
- CALR (calreticulin)
- CTDNEP1 (CTD nuclear envelope phosphatase 1)
- DNAH17 (dynein axonemal heavy chain 17)
- DUSP2 (dual specificity phosphatase 2)
- GNPNAT1 (glucosamine-phosphate N-acetyltransferase 1)
- IER2 (immediate early response 2)
- KIF21B (kinesin family member 21B)
- MKNK2 (MAPK interacting serine/threonine kinase 2)
- TMC7 (transmembrane channel like 7)
- TMEM43 (transmembrane protein 43)

Weak evidence from PAR-CLIP, PMID 26701625 (7):
BBC3, H2AX, BCL2L12, PRSS8, SLC29A1, CTSA, HDAC7

Weak evidence from PAR-CLIP, PMID 27292025 (3):
- AMD1 (adenosylmethionine decarboxylase 1)
- NDEL1 (nudE neurodevelopment protein 1 like 1)
- WASF2 (WASP family member 2)

microRNA: hsa-miR-1910-5p
